# 2-Amino-5-epi-valiolone
KEGG compound C21247

Properties
- Formula: C7H13NO5
- Exact mass: 191.0794
- Mol weight: 191.18

Reactions
- 2-Amino-5-epi-valiolone <=> 2-Aminovalienone (R11252)
- 2-Keto-5-epi-valiolone <=> 2-Amino-5-epi-valiolone (R11254)

Pathways
- Acarbose and validamycin biosynthesis (map00525)
- Biosynthesis of secondary metabolites (map01110)

Cross-references
- PubChem: 315431336
- ChEBI: 176917
